LAM1 (SGD:S000001198)
Organism: Saccharomyces cerevisiae S288C
Type: Gene Ontology causal activity model

Annotated activities:
- LAM1 acts in intracellular sterol transport [PMID 26001273]
- LAM1 has no recorded molecular function [GO_REF:0000015]
Other statements:
- LAM1 (located in cortical endoplasmic reticulum) [PMID 26001273]
- LAM1 (located in cytosol) [PMID 26928762]
- LAM1 (located in mitochondrion) [PMID 14562095]